hcar1-2 (ZFIN:ZDB-GENE-111111-6)
GO-CAM causal activity model. Organism: Danio rerio.

Annotated activities:
- hcar1-2 has G protein-coupled receptor activity [direct assay: PMID 21862690]